Organism: Renibacterium salmoninarum (strain ATCC 33209 / DSM 20767 / JCM 11484 / NBRC 15589 / NCIMB 2235)

Sub-pathway: biotin from 7,8-diaminononanoate
Step 2 of 2: Biotin synthase, gene bioB (RSal33209_0557), UniProt A9WL37, EC 2.8.1.6
  (4R,5S)-dethiobiotin + (sulfur carrier)-SH + 2 reduced [2Fe-2S]-[ferredoxin] + 2 S-adenosyl-L-methionine = (sulfur carrier)-H + biotin + 2 5'-deoxyadenosine + 2 L-methionine + 2 oxidized [2Fe-2S]-[ferredoxin] [RHEA:22060]
  Cofactors: [4Fe-4S] cluster, [2Fe-2S] cluster
  Evidence for the pathway: by sequence model

Pathway: biotin biosynthesis (cofactor biosynthesis) in Renibacterium salmoninarum (strain ATCC 33209 / DSM 20767 / JCM 11484 / NBRC 15589 / NCIMB 2235).
